Organism: Rattus norvegicus
Source: PhosphoSitePlus regulatory sites

Modified sites with a known effect (2):
- S113 phosphorylation: STSIAPHsPSSPVAS | process: transcription, altered | note: important for Elk1-mediated transcriptional activation | PMID 16713578
- S116 phosphorylation: IAPHSPSsPVASVLL | process: transcription, altered | note: important for Elk1-mediated transcriptional activation | PMID 16713578

Protein: Pias2 (protein inhibitor of activated STAT, 2)
Protein type: EC 6.3.2.-; Nuclear receptor co-regulator; SUMO LIGASE; SUMO conjugating system; SUMO ligase; Transcription, coactivator/corepressor
UniProt: Q6AZ28
